Cytotoxic T cell pyroptosis mediated by GSDMB isoform 1 in response to infection by Gram-negative bacteria and its inhibition by S.flexneri IpaH7.8 (Human and S.flexneri)
Organism: Homo sapiens, Shigella flexneri
Type: Gene Ontology causal activity model
Gene products: GSDMB, GZMA, PRF1, ipaH7.8

Steps, upstream to downstream:
1. wide pore channel activity, enabled by PRF1 [PMID 20038786]
   input: GZMA [PMID 20038786]
   occurs in: plasma membrane [PMID 20038786]
   part of: protein transmembrane transport (part of protein import) [PMID 20038786]
   is causally upstream of, positive effect (+) step 2 (GZMA serine-type endopeptidase activity)

2. serine-type endopeptidase activity, enabled by GZMA [PMID 34022140]
   input: GSDMB [PMID 34022140]
   occurs in: cytoplasm [PMID 34022140]
   part of: protein maturation (part of granzyme-mediated programmed cell death signaling pathway) [PMID 34022140]
   directly positively regulates (+) step 4 (GSDMB cardiolipin binding)

3. ubiquitin protein ligase activity, enabled by ipaH7.8 [PMID 34022140]
   input: GSDMB [PMID 34022140]
   occurs in: host cell cytoplasm [PMID 34022140]
   part of: ubiquitin-dependent protein catabolic process [PMID 34022140]
   directly negatively regulates (-) step 4 (GSDMB cardiolipin binding) [PMID 34022140]

4. cardiolipin binding, enabled by GSDMB [PMID 34022140]
   part of: cytotoxic T cell pyroptotic cell death (part of defense response to Gram-negative bacterium) [PMID 34022140]
   directly positively regulates (+) step 5 (GSDMB wide pore channel activity)

5. wide pore channel activity, enabled by GSDMB [PMID 34022140]
   part of: cytotoxic T cell pyroptotic cell death (part of defense response to Gram-negative bacterium) [PMID 34022140]